Organism: Pseudomonas aeruginosa PAO1
Location: Cytoplasmic
General function: movement of cell or subcellular component, chemotaxis, bacterial-type flagellum-dependent cell motility
Specific function: motor activity

Gene Ontology:
Component: Gram-negative-bacterium-type cell wall; bacterial-type flagellum; membrane
Function: motor activity
Process: movement of cell or subcellular component; chemotaxis; bacterial-type flagellum-dependent cell motility

Protein: flagellar protein FliJ (fliJ, PA1105)